Organism: Homo sapiens
Source: DisGeNet, disease

Members (2):
1. ADH1B, ADH7

Category: Malignant neoplasm of pharynx